YPR158C-C (SGD:S000007361)
Organism: Saccharomyces cerevisiae S288C
Type: Gene Ontology causal activity model

Annotated activities:
- YPR158C-C has RNA binding [sequence similarity: PMID 9582191]
- YPR158C-C acts in retrotransposition [sequence similarity: PMID 9582191]
Other statements:
- YPR158C-C (located in retrotransposon nucleocapsid) [sequence similarity: PMID 9582191]